Left side:
- a 3-O-{beta-D-galactosyl-(1->3)-[N-acetyl-beta-D-glucosaminyl-(1->6)]-N-acetyl-alpha-D-galactosaminyl}-L-threonyl-[protein]: GENERIC:14420; reactive part O(3)-{beta-D-galactosyl-(1->3)-[N-acetyl-beta-D-glucosaminyl-(1->6)]-N-acetyl-alpha-D-galactosaminyl}-L-threonine residue (CHEBI:139607)
- UDP-N-acetyl-alpha-D-glucosamine [UDP-N-acetyl-α-D-glucosamine(2−)]: CHEBI:57705; formula C17H25N3O17P2, charge -2; SMILES CC(=O)N[C@H]1[C@@H](OP(=O)([O-])OP(=O)([O-])OC[C@H]2O[C@@H](n3ccc(=O)[nH]c3=O)[C@H](O)[C@@H]2O)O[C@H](CO)[C@@H](O)[C@@H]1O
Right side:
- a 3-O-{alpha-D-GlcNAc-(1->4)-beta-D-Gal-(1->3)-[beta-D-GlcNAc-(1->6)]-alpha-D-GalNAc}-L-threonyl-[protein]: GENERIC:20700; reactive part a 3-O-{alpha-D-GlcNAc-(1->4)-beta-D-Gal-(1->3)-[beta-D-GlcNAc-(1->6)]-alpha-D-GalNAc}-L-threonine (CHEBI:235339)
- UDP [UDP(3−)]: CHEBI:58223; formula C9H11N2O12P2, charge -3; SMILES O=c1ccn([C@@H]2O[C@H](COP(=O)([O-])OP(=O)([O-])[O-])[C@@H](O)[C@H]2O)c(=O)[nH]1
- H(+) [hydron]: CHEBI:15378; formula H, charge 1; SMILES [H+]
Reaction SMILES (left to right): *N[C@H](C(*)=O)[C@@H](C)O[C@H]1O[C@H](CO[C@]2([H])O[C@H](CO)[C@@H](O)[C@H](O)[C@H]2NC(C)=O)[C@H](O)[C@H](O[C@@H]2O[C@H](CO)[C@H](O)[C@H](O)[C@H]2O)[C@H]1NC(C)=O.CC(=O)N[C@H]1[C@@H](OP(=O)([O-])OP(=O)([O-])OC[C@H]2O[C@@H](N3C=CC(=O)NC3=O)[C@H](O)[C@@H]2O)O[C@H](CO)[C@@H](O)[C@@H]1O>>*N[C@H](C(*)=O)[C@@H](C)O[C@H]1O[C@H](CO[C@@H]2O[C@H](CO)[C@@H](O)[C@H](O)[C@H]2NC(C)=O)[C@H](O)[C@H](O[C@@H]2O[C@H](CO)[C@H](O[C@H]3O[C@H](CO)[C@@H](O)[C@H](O)[C@H]3NC(C)=O)[C@H](O)[C@H]2O)[C@H]1NC(C)=O.O=C1C=CN([C@@H]2O[C@H](COP(=O)([O-])OP(=O)([O-])[O-])[C@@H](O)[C@H]2O)C(=O)N1.[H+]
Status: approved, chemically balanced.

Enzymes curated in Swiss-Prot (2 proteins, 2 organisms):
- Homo sapiens (Human): A4GNT, Alpha-1,4-N-acetylglucosaminyltransferase (Q9UNA3; physiological direction left-to-right; experimental; PMID:10430883)
- Mus musculus (Mouse): A4gnt, Alpha-1,4-N-acetylglucosaminyltransferase (Q14BT6; physiological direction left-to-right; experimental; PMID:22307328)

Literature: PMID:10430883, PMID:22307328

These participants make up RHEA:86035: a 3-O-{beta-D-galactosyl-(1->3)-[N-acetyl-beta-D-glucosaminyl-(1->6)]-N-acetyl-alpha-D-galactosaminyl}-L-threonyl-[protein] + UDP-N-acetyl-alpha-D-glucosamine = a 3-O-{alpha-D-GlcNAc-(1->4)-beta-D-Gal-(1->3)-[beta-D-GlcNAc-(1->6)]-alpha-D-GalNAc}-L-threonyl-[protein] + UDP + H(+)
Specific form of: a beta-D-galactoside + UDP-N-acetyl-alpha-D-glucosamine = an N-acetyl-alpha-D-glucosaminyl-(1->4)-beta-D-galactosyl derivative + UDP + H(+) (RHEA:85983)
